Pathway figure: Models of apoptosis-induced proliferation in mammals
Paper: The Role of Apoptosis-Induced Proliferation for Regeneration and Cancer. Hyung Don Ryoo, et al. Cold Spring Harb Perspect Biol. 2012 Aug;4(8):a008797. PMC3405855, F5
Automatic matches of the figure's words to Homo sapiens gene names (unchecked): FADD, FOS, EGR1, CP
Automatic matches of the figure's words to Mus musculus gene names (unchecked): Fadd, Fos, Egr1, Cp

Caption: Potential models of apoptosis-induced proliferation in mammals. (A) The CD95/Fas/Apo1 pathway in apoptosis and proliferation. The CD95/Fas/Apo1 receptor induces apoptosis through the very well-studied FADD/Caspase-8 pathway. FLIP is a Caspase-8 analog and acts as a dominant negative for Caspase-8 activation. The proliferation component of CD95/Fas/Apo1 is less characterized, but appears to engage the JNK pathway. (B) Role of compensatory proliferation for development of hepatocarcinoma (HCC). Loss of IKKβ or IKKγ renders hepatocytes extremely sensitive to carcinogens such as diethylnitrosoamine (DEN), causing JNK-induced cell death (stippled cell). However, JNK also induces expression of interleukin-1α (IL-1α). IL-1α induces the production of IL-6 in Kupffer cells. IL-6 feeds back onto surviving hepatocytes and induces proliferation and subsequently HCC. Interestingly, because IL-1α induces NF-κB activation, Kupffer cells need to be wild-type for IKKβ and IKKγ for apoptosis-induced proliferation and HCC to occur. (Panel based on data modified from
